Organism: Homo sapiens
Assembly: Heterodimer

Components:
- ITGB2 (Integrin beta-2, UniProt P05107), 1 copy
- ITGAM (Integrin alpha-M, UniProt P11215), 1 copy

Ligands: Complement C3b
Reactome: R-HSA-202755
PDB structures: 7USM
EMDB maps: EMD-26739
ChEMBL targets: CHEMBL2111362
Evidence: physical interaction evidence used in manual assertion (ECO:0000353); intact:EBI-25823838
References: PMID 19693543, PMID 12297042, PMID 18083624, PMID 35977491

Complex: Integrin alphaM-beta2 complex
Complex Portal accession: CPX-1826
Also called: CD11b/CD18; alphambeta2 integrin complex; alpha-M/beta-2 integrin complex; Integrin MAC-1; CR3; Complement receptor 3; Macrophage 1 antigen

Cell adhesion, bi-directional signaling receptor which functions as a link between the extra-cellular matrix and the cytoskeleton. Receptor for iC3b fragment of the third complement component, in which it probably recognizes the R-G-D peptide in C3b, for fibrinogen, factor X and ICAM1. It recognizes the P1 and P2 peptides of fibrinogen gamma chain.

Properties: Heterodimer of an alpha and a beta subunit. The alpha subunit is composed of an heavy and a light chain linked by a disulfide bond. The ligand-binding site forms in a region at the intersection of the integrin alpha-chain beta-propeller and the betaI domain, with the alpha chain being central in determining ligand specificity. Expressed on the surface of polymorphonuclear leukocytes (mainy neutrophils).

Gene Ontology: alphaM-beta2 integrin complex (GO:0034688); transmembrane signaling receptor activity (GO:0004888); integrin-mediated signaling pathway (GO:0007229); cell-matrix adhesion (GO:0007160)